Caption: Isoprenoid and carotenoid pathway in plants. A simplified schematic representation of the plastidial methylerythritol 4-phosphate (MEP; 2-C-methyl-D-erythritol-4-P) and carotenoid pathways. DXS, deoxyxylulose 5-phosphate synthase; DXR, deoxyxylulose 5-phosphate reductoisomerase; IPP, isopentenyl pyrophosphate; DMAPP, dimethylallyl pyrophosphate; GGPP, geranylgeranyl pyrophosphate; PSY, phytoene synthase.
Paper: Differential Contribution of the First Two Enzymes of the MEP Pathway to the Supply of Metabolic Precursors for Carotenoid and Chlorophyll Biosynthesis in Carrot (Daucus carota). Kevin Simpson, et al. Front Plant Sci. 2016;7:1344. PMC5005961, F1
Pathway figure: Isoprenoid and carotenoid pathway in plants
